References for The Multilobe Magnetic Liposome (MML) Family for Cargo Delivery (TC 1.D.286)

Lizoňová, D., S. Frei, M. Balouch, A. Zadražil, and F. Štěpánek. (2021). Multilobed Magnetic Liposomes Enable Remotely Controlled Collection, Transport, and Delivery of Membrane-Soluble Cargos to Vesicles and Cells. ACS Appl Bio Mater 4: 4833-4840.